MCI 154
Cavia, Comparative Toxicogenomics Database, MeSH C052228

MCI 154 results in decreased activity of protein:
- PDE3A (PMID 7687727)
